bromodomain adjacent to zinc finger domain protein 1A
KEGG ortholog K11655
Symbol: BAZ1A, ACF1

## Pathways
- ATP-dependent chromatin remodeling (map03082)

## Functional classification
- KEGG Orthology (KO) > Brite Hierarchies > Protein families: genetic information processing > Chromosome and associated proteins
- Chromosome and associated proteins > Eukaryotic type > Chromatin remodeling factors > CHRAC complex

## Genes in model organisms
- Homo sapiens (human): BAZ1A
- Mus musculus (house mouse): Baz1a
- Drosophila melanogaster (fruit fly): Acf
- Caenorhabditis elegans (nematode): athp-2
- Rattus norvegicus (rat): Baz1a
- Danio rerio (zebrafish): baz1a

## References
- Kukimoto I et al. The histone-fold protein complex CHRAC-15/17 enhances nucleosome sliding and assembly mediated by ACF. Mol Cell 13:265-77 (2004) PMID:14759371
